Organism: Haemophilus influenzae (strain PittGG)

Sub-pathway: sn-glycerol 3-phosphate from glycerol
Step 1 of 1: Glycerol kinase, gene glpK (CGSHiGG_06745), UniProt A5UHH7, EC 2.7.1.30
  glycerol + ATP = sn-glycerol 3-phosphate + ADP + H(+) [RHEA:21644]
  Regulation: Inhibited by fructose 1,6-bisphosphate (FBP).
  Function: Key enzyme in the regulation of glycerol uptake and metabolism. Catalyzes the phosphorylation of glycerol to yield sn-glycerol 3-phosphate.
  Evidence for the pathway: by sequence model

Sub-pathway: glycerone phosphate from sn-glycerol 3-phosphate (anaerobic route)
Step 1 of 1: Anaerobic glycerol-3-phosphate dehydrogenase subunit B, gene glpB (CGSHiGG_06720), UniProt A5UHH2, EC 1.1.5.3
  a quinone + sn-glycerol 3-phosphate = dihydroxyacetone phosphate + a quinol [RHEA:18977]
  Cofactors: FMN
  Function: Conversion of glycerol 3-phosphate to dihydroxyacetone. Uses fumarate or nitrate as electron acceptor.
  Evidence for the pathway: by sequence model

Pathway: glycerol degradation via glycerol kinase pathway (polyol metabolism) in Haemophilus influenzae (strain PittGG).
